OR5B12 (olfactory receptor, family 5, subfamily B, member 12)
Signalling relations curated in SPIKE. Organism: Homo sapiens.

- Member of: Olfactory receptors-F5 (family)